Enzyme: MPK3
Species: Arabidopsis thaliana
Database: iPTMnet
Note: the organism is that of the substrates

Substrates (phosphorylation sites) (5):
- AZI1 (azelaic acid induced 1): S33 (RLIMS-P); S41 (RLIMS-P); S59 (RLIMS-P); T66 (RLIMS-P); T70 (RLIMS-P); PMID 26771603
- EXT-like (hydroxyproline-rich glycoprotein family protein): S254 (RLIMS-P); S285 (RLIMS-P); S307 (RLIMS-P); S323 (RLIMS-P); S73 (RLIMS-P); T153 (RLIMS-P); PMID 25010425
- MYBR1 (myb domain protein r1): S145 (RLIMS-P); S53 (RLIMS-P); PMID 22704933, 23437396
- SPCH (basic helix-loop-helix (bHLH) DNA-binding superfamily protein): S177 (UniProt); S186 (UniProt); S193 (UniProt); S211 (UniProt); S219 (UniProt); T214 (UniProt); PMID 19008449
- WRKY46 (WRKY DNA-binding protein 46): S168 (RLIMS-P); S250 (RLIMS-P); PMID 26870073
